Pathway: riboflavin biosynthesis
Organism: Shewanella sp. (strain MR-7)

Class: Cofactor biosynthesis

Sub-pathway: 2-hydroxy-3-oxobutyl phosphate from D-ribulose 5-phosphate
Step 1 of 1: 3,4-dihydroxy-2-butanone 4-phosphate synthase, gene ribB (Shewmr7_0129), UniProt Q0I0H0, EC 4.1.99.12
  D-ribulose 5-phosphate = (2S)-2-hydroxy-3-oxobutyl phosphate + formate + H(+) [RHEA:18457]
  Cofactors: Mg(2+), Mn(2+)
  Evidence for the pathway: by sequence model

Sub-pathway: 5-amino-6-(D-ribitylamino)uracil from GTP
Step 1 of 4: GTP cyclohydrolase-2, gene ribA (Shewmr7_2508), UniProt Q0HTR2, EC 3.5.4.25
  GTP + 4 H2O = 2,5-diamino-6-hydroxy-4-(5-phosphoribosylamino)-pyrimidine + formate + 2 phosphate + 3 H(+) [RHEA:23704]
  Cofactors: Zn(2+)
  Evidence for the pathway: by sequence model

Sub-pathway: riboflavin from 2-hydroxy-3-oxobutyl phosphate and 5-amino-6-(D-ribitylamino)uracil
Step 1 of 2: 6,7-dimethyl-8-ribityllumazine synthase, gene ribH (Shewmr7_1165), UniProt Q0HXJ1, EC 2.5.1.78
  (2S)-2-hydroxy-3-oxobutyl phosphate + 5-amino-6-(D-ribitylamino)uracil = 6,7-dimethyl-8-(1-D-ribityl)lumazine + phosphate + 2 H2O + H(+) [RHEA:26152]
  Evidence for the pathway: by sequence model
